Two mechanisms of the effects of autophagy on NLRP3 inflammasome in metabolic disorders
The Role of the Interplay Between Autophagy and NLRP3 Inflammasome in Metabolic Disorders. Shuangyu Lv, et al. Front Cell Dev Biol. 2021;9:634118. PMC8007864, F3

Two mechanisms of the effects of autophagy on NLRP3 inflammasome in metabolic disorders. There are two mechanisms of the effects of autophagy on NLRP3 inflammasome: one is that autophagy inhibits NLRP3 inflammasome by scavenging ROS from damaged mitochondria. Mitochondria-derived ROS can activate NF-κβ pathway to promote the transcription of NLRP3 and pro-IL-1β, thus activating NLRP3 inflammasome. The other is that autophagy inhibits NLRP3 inflammasome through degrading inflammasome components such as pro-IL-1β, NLRP3, caspase-1, or ASC. ROS, Reactive oxygen species; NF-κβ, nuclear factor kappa-B; ASC, apoptosis-associated speck-like protein.

Automatic matches of the figure's words to Homo sapiens gene names (unchecked): PYCARD, NLRP3, NFKB1, NFKB2, REL, RELA, RELB, IL1B
